Organism: Homo sapiens

Steps:

Step 1: Loss-of-function DLD mutants don't dehydrogenate dihydrolipoyl DBT
Loss-of-function mutations in DLD are associated with Maple Syrup Urine Disease 3 (MSUD3), also known as DLD deficiency. Unlike MSUD1A, B and 2, which are biochemically indistinguishable, MSUD3 is clinically distinct as a result of the impact of the mutations in DLD on all three multiprotein complexes in which it takes part (reviewed in Strauss et al, 2020; Quinonez and Thoene, 2021). Mutations in DLD often arise as compound heterozygotes with a range of clinical features and severities that are not mappable in a straightforward way to the reduction in DLD enzymatic activity in vitro (Quinonez et al, 2013; Shany et al, 1999; Cameron et al, 2006; reviewed in Quinonez and Thoene, 2021). Due to this uncertainty, the following DLD mutations are annotated as candidates on the basis of showing decreased DLD activity and/or decreased DLD protein levels and/or decreased overall BCKDH activity and/or elevated rates of branched-chain amino acids in the plasma:
I47T (Cameron et al, 2006); G229C (Cameron et al, 2006; Shaag et al, 1999); M361V (Cerna et al, 2001); E375K (Cameron et al, 2006; Cerna et al, 2001; Hong et al, 1997); I393T (Grafakou et al, 2003); D479V (Shany et al, 1999); R495 G (Hong et al, 1996; Brautigam et al, 2006). Each of these mutations is designated "pathogenic" or "likely pathogenic" in ClinVar.
Failed reaction: it does not take place, and no products form. Normal inputs: NAD + LipoH2-K105-DBT
Location: mitochondrial matrix
Defective catalyst: DLD mutant-BCKDH, lacking its normal dihydrolipoyl dehydrogenase (NADH) activity (EC 1.8.1.4)
Where:
  LipoH2-K105-DBT: with N6-lipoyl-L-lysine at 105
  DLD mutant-BCKDH = complex of 12 BCKDHA:BCKDHB tetramer, 24 Lipo-K105-DBT, mutant DLD dimer:2xFAD
  BCKDHA:BCKDHB tetramer = complex of 2 BCKDHA, 2 BCKDHB, 2 TDP, 4 K+
  TDP = thiamine(1+) diphosphate(3-)
  Lipo-K105-DBT: with N6-lipoyl-L-lysine at 105
  mutant DLD dimer:2xFAD = complex of 2 FAD, mutant DLD dimer
  mutant DLD dimer = complex of 2 DLD mutants
  DLD mutants = any of E375K DLD, G229C DLD, I47T DLD, M361V DLD, I393T DLD, D479V DLD, R495G DLD
Evidence (PubMed): 23290025, 16770810, 25032271, 9540846, 16442803, 10448086, 11687750, 8968745, 20301495

Participating genes (4): BCKDHA, BCKDHB, DBT, DLD

Pathway: Loss-of-function mutations in DLD cause MSUD3/DLDD
Reactome R-HSA-9907570

Parent pathway: Maple Syrup Urine Disease

Mutations in the dihydrolipoyl dehydrogenase (DLD) gene are associated with dihydrolipoyl dehydrogenase deficiency (DLDD), an autosomal recessive disorder characterized by lactic acidosis and neurological deterioration (reviewed in Quinonez et al, 2021). DLDD is sometimes referred to as Maple Syrup Urine Disease 3 due to its effects on BCKDH function, but the phenotype is distinct due to the involvement of DLD in multiple protein complexes (reviewed in Strauss et al, 2020).
DLD encodes the shared E3 component of the multiprotein mitochondrial enzymes BCKDH (branched-chain amino acid dehydrogenase), KGDH (alpha-ketoglutarate deydrogenase) and PDH (pyruvate dehydrogenase). In consequence mutations in DLD have pleiotropic effects and manifest with a range of clinical outcomes, including increased urinary excretion of alpha-keto acids and accumulation of pyruvate and plasma branched-chain amino acids in plasma (reviewed in Quinonez and Thoene, 2021). Mutations in DLD often occur as compound heterozygotes complicating the assignment of pathogenic effect. Moreover, the severity of phenotypic effects displayed in vivo does not correlate linearly with the extent of residual DLD enzymatic activity in vitro (Shany et al, 1999; Cameron et al, 2006; Quinonez et al, 2013; reviewed in Quinonez and Thoene, 2021).
Evidence (PubMed): 16770810, 23290025, 25032271, 10448086, 20301495